HUWE1 (HECT, UBA and WWE domain containing E3 ubiquitin protein ligase 1)
Homo sapiens, UbiBrowser, known E3 ligase substrates

E3 family: HECT

Substrates (38):
- H1-1 (H1.1 linker histone, cluster member): PMID 22199232
- HUWE1 (HECT, UBA and WWE domain containing E3 ubiquitin protein ligase 1): Ubiquitin activated by UBE1L2 could be used for ubiquitylation of p53 by MDM2 and supported the autoubiquitylation of the E3 ubiquitin ligases HectH9 and E6-AP; PMID 17580310
- MYCN (MYCN proto-oncogene, bHLH transcription factor): PMID 22199232
- PIAS2 (protein inhibitor of activated STAT 2): PMID 20624960
- ATOH1 (atonal bHLH transcription factor 1): Destabilization of Atoh1 by E3 Ubiquitin Ligase Huwe1 and Casein Kinase 1 Is Essential for Normal Sensory Hair Cell Development.; PMID 27542412
- TGFBR2 (transforming growth factor beta receptor 2): The E3 ligase HUWE1 mediates TGFBR2 ubiquitination and promotes gastric cancer cell proliferation, migration, and invasion; PMID 33405091
- MYOD1 (myogenic differentiation 1): HUWE1 ubiquitinates MyoD and targets it for proteasomal degradation; PMID 22277673
- BRCA1 (BRCA1 DNA repair associated): HUWE1 interacts with BRCA1 and promotes its degradation in the ubiquitin-proteasome pathway; PMID 24472556
- MCL1 (MCL1 apoptosis regulator, BCL2 family member): PMID 16213503
- SS18 (SS18 subunit of BAF chromatin remodeling complex): PMID 30818224
- ASCL1 (achaete-scute family bHLH transcription factor 1): Only cytoplasmic ubiquitylation targets Ascl1 for destruction, which occurs by conjugation of ubiquitin to lysines in the basic helix-loop-helix domain of Ascl1 and requires the E3 ligase Huwe1; PMID 29545540
- POLL (DNA polymerase lambda): PMID 22203964
- MYC (MYC proto-oncogene, bHLH transcription factor): PMID 16269333
- H4C1 (H4 clustered histone 1): PMID 22199232
- KDM3A (lysine demethylase 3A): Further, we found that ubiquitin ligase HUWE1 induced the K27-/K29-linked noncanonical ubiquitination of JMJD1A at lysine-918; PMID 32238799
- WIPI2 (WD repeat domain, phosphoinositide interacting 2): With this clue, we uncovered that WIPI2 is a phosphorylation substrate of MTORC1 and a ubiquitination target of HUWE1; PMID 30646805
- H2AC20 (H2A clustered histone 20): PMID 22199232
- PA2G4 (proliferation-associated 2G4): PMID 22199232
- PPARA (peroxisome proliferator activated receptor alpha): Furthermore, the E3 ubiquitin ligase HUWE1 was identified to mediate PPARalpha polyubiquitination.; PMID 29331071
- H3C15 (H3 clustered histone 15): PMID 22199232
- KLF4 (KLF transcription factor 4): Here we report that Lys-48-linked ubiquitination of the transcription factor KLF4 mediated by the E3 ligase Mule promotes T-cell entry into S phase.; PMID 28084302
- CDC6 (cell division cycle 6): PMID 18617514
- NR1D1 (nuclear receptor subfamily 1 group D member 1): PMID 20534529
- H2AC21 (H2A clustered histone 21): PMID 22199232
- H2BC3 (H2B clustered histone 3): PMID 22199232
- ZBTB17 (zinc finger and BTB domain containing 17): Syk-mediated tyrosine phosphorylation of mule promotes TNF-induced JNK activation and cell death.; PMID 26212014
- PCNA (proliferating cell nuclear antigen): PMID 22203964
- TP53 (tumor protein p53): Intriguingly, the human homologue of EEL-1, Huwe1/ARF-BP1/Mule/HectH9, has been reported to possess both pro- and anti-apoptotic functions through its ability to stimulate Mcl-1 and p53 degradation, respectively; PMID 21233842
- MUTYH (mutY DNA glycosylase): Regulation of human MutYH DNA glycosylase by the E3 ubiquitin ligase mule.; PMID 24443563
- HK2 (hexokinase 2): Here we identify that K63-linked ubiquitination by HectH9 regulates the mitochondrial localization and function of HK2; PMID 31201299
- HDAC2 (histone deacetylase 2): PMID 22016339
- POLB (DNA polymerase beta): PMID 22199232
- H2BC1 (H2B clustered histone 1): PMID 22199232
- MFN2 (mitofusin 2): we show that mitofusin-2 is modified with K6-linked polyubiquitin in a HUWE1-dependent manner.; PMID 28943312
- OGT (O-linked N-acetylglucosamine (GlcNAc) transferase): PMID 30858176
- CHEK1 (checkpoint kinase 1): We also identified multiple lysine residues on Chk1 that are poly-ubiquitinated by HUWE1 in vitro, many of which are within the kinase domain; PMID 31713291
- DUSP4 (dual specificity phosphatase 4): Mechanistically, PRMT1-mediated methylation of DUSP4 triggers its ubiquitinylation by an E3 ligase HUWE1; PMID 34320342
- H1-5 (H1.5 linker histone, cluster member): PMID 22199232
